Reaction: sn-Glycerol 3-phosphate + 2,3-Dehydroacyl-CoA <-> Coenzyme A + 1-Acyl-sn-glycerol 3-phosphate (SABIO-RK)
KEGG Reaction: R02617